3-phenylpropanoate degradation in Escherichia coli O8 (strain IAI1)

Class: Aromatic compound metabolism

Member: 3-phenylpropionate-dihydrodiol/cinnamic acid-dihydrodiol dehydrogenase, gene hcaB (ECIAI1_2593), UniProt B7M7P4, EC 1.3.1.87
  3-(cis-5,6-dihydroxycyclohexa-1,3-dien-1-yl)propanoate + NAD(+) = 3-(2,3-dihydroxyphenyl)propanoate + NADH + H(+) [RHEA:25062]
  (2E)-3-(cis-5,6-dihydroxycyclohexa-1,3-dien-1-yl)prop-2-enoate + NAD(+) = (2E)-3-(2,3-dihydroxyphenyl)prop-2-enoate + NADH + H(+) [RHEA:25066]
  Evidence for the pathway: by sequence model
Member: 3-phenylpropionate/cinnamic acid dioxygenase subunit beta, gene hcaF (ECIAI1_2591), UniProt B7M7P2, EC 1.14.12.19
  3-phenylpropanoate + NADH + O2 + H(+) = 3-(cis-5,6-dihydroxycyclohexa-1,3-dien-1-yl)propanoate + NAD(+) [RHEA:20357]
  (E)-cinnamate + NADH + O2 + H(+) = (2E)-3-(cis-5,6-dihydroxycyclohexa-1,3-dien-1-yl)prop-2-enoate + NAD(+) [RHEA:25058]
  Evidence for the pathway: by sequence model
Member: 3-(3-hydroxy-phenyl)propionate/3-hydroxycinnamic acid hydroxylase, gene mhpA (ECIAI1_0348), UniProt B7M2Z5, EC 1.14.13.127
  3-(3-hydroxyphenyl)propanoate + NADH + O2 + H(+) = 3-(2,3-dihydroxyphenyl)propanoate + NAD(+) + H2O [RHEA:24785]
  (2E)-3-(3-hydroxyphenyl)prop-2-enoate + NADH + O2 + H(+) = (2E)-3-(2,3-dihydroxyphenyl)prop-2-enoate + NAD(+) + H2O [RHEA:27846]
  Cofactors: FAD
  Evidence for the pathway: by sequence model
Member: 2,3-dihydroxyphenylpropionate/2,3-dihydroxicinnamic acid 1,2-dioxygenase, gene mhpB (ECIAI1_0349), UniProt B7M2Z6, EC 1.13.11.16
  3-(2,3-dihydroxyphenyl)propanoate + O2 = (2Z,4E)-2-hydroxy-6-oxonona-2,4-dienedioate + H(+) [RHEA:23840]
  (2E)-3-(2,3-dihydroxyphenyl)prop-2-enoate + O2 = (2Z,4E,7E)-2-hydroxy-6-oxonona-2,4,7-trienedioate + H(+) [RHEA:25054]
  Cofactors: Fe(2+)
  Evidence for the pathway: by sequence model
Member: 2-hydroxy-6-oxononadienedioate/2-hydroxy-6-oxononatrienedioate hydrolase, gene mhpC (ECIAI1_0350), UniProt B7M2Z7, EC 3.7.1.14
  (2Z,4E)-2-hydroxy-6-oxonona-2,4-dienedioate + H2O = (2Z)-2-hydroxypenta-2,4-dienoate + succinate + H(+) [RHEA:34187]
  (2Z,4E,7E)-2-hydroxy-6-oxonona-2,4,7-trienedioate + H2O = (2Z)-2-hydroxypenta-2,4-dienoate + fumarate + H(+) [RHEA:34191]
  Evidence for the pathway: by sequence model
Member: 2-keto-4-pentenoate hydratase, gene mhpD (ECIAI1_0351), UniProt B7M2Z8, EC 4.2.1.80
  (S)-4-hydroxy-2-oxopentanoate = (2Z)-2-hydroxypenta-2,4-dienoate + H2O [RHEA:22580]
  Cofactors: a divalent metal cation
  Function: Catalyzes the conversion of 2-hydroxypentadienoic acid (enolic form of 2-oxopent-4-enoate) to 4-hydroxy-2-ketopentanoic acid.
  Evidence for the pathway: by sequence model
Member: 4-hydroxy-2-oxovalerate aldolase, gene mhpE (ECIAI1_0353), UniProt B7M300, EC 4.1.3.39
  (S)-4-hydroxy-2-oxopentanoate = acetaldehyde + pyruvate [RHEA:22624]
  Evidence for the pathway: by sequence model
Member: Acetaldehyde dehydrogenase, gene mhpF (ECIAI1_0352), UniProt B7M2Z9, EC 1.2.1.10
  acetaldehyde + NAD(+) + CoA = acetyl-CoA + NADH + H(+) [RHEA:23288]
  Function: Catalyzes the conversion of acetaldehyde to acetyl-CoA, using NAD(+) and coenzyme A. Is the final enzyme in the meta-cleavage pathway for the degradation of aromatic compounds.
  Evidence for the pathway: by sequence model
